poly(3-hydroxybutyrate) depolymerase
Rhea reaction RHEA:11248

Enzyme classification: EC 3.1.1.75, poly(3-hydroxybutyrate) depolymerase
Equation: [(3R)-hydroxybutanoate](n) + H2O = [(3R)-hydroxybutanoate](n-1) + (R)-3-hydroxybutanoate + H(+)
Left side:
- [(3R)-hydroxybutanoate](n): POLYMER:14464; formula HO(C4H6O2)n, charge (-1)(0)n; polymer of CHEBI:8298
- H2O [water]: CHEBI:15377; formula H2O, charge 0; SMILES O
Right side:
- [(3R)-hydroxybutanoate](n-1): POLYMER:14518; formula HO(C4H6O2)n-1, charge (-1)(0)n-1; polymer of CHEBI:8298
- (R)-3-hydroxybutanoate [(R)-3-hydroxybutyrate]: CHEBI:10983; formula C4H7O3, charge -1; SMILES C[C@@H](O)CC(=O)[O-]
- H(+) [hydron]: CHEBI:15378; formula H, charge 1; SMILES [H+]
Status: approved, chemically balanced.
Gene Ontology function: GO:0050526 poly(3-hydroxybutyrate) depolymerase activity
Cross-references: MetaCyc 3.1.1.75-RXN; KEGG R05797

Enzymes curated in Swiss-Prot (4 proteins, 4 organisms):
- Cupriavidus necator (strain ATCC 17699 / DSM 428 / KCTC 22496 / NCIMB 10442 / H16 / Stanier 337) (Ralstonia eutropha): phaZc, 3-hydroxybutyrate-oligomer hydrolase (Q4W8C9; physiological direction left-to-right; experimental; PMID:16030206)
- Delftia acidovorans (Pseudomonas acidovorans) (Comamonas acidovorans): phaZCac, Poly(3-hydroxybutyrate) depolymerase (O05527; physiological direction left-to-right; experimental; PMID:9406404)
- Talaromyces funiculosus (Fruitlet core rot fungus) (Penicillium funiculosum): phaZ, Polyhydroxybutyrate depolymerase (B2NHN2; physiological direction left-to-right; experimental; PMID:1929416, PMID:16405909)
- Ralstonia pickettii (Burkholderia pickettii): Poly(3-hydroxybutyrate) depolymerase (P12625)

Literature: PMID:11217416, PMID:10506180
